Oxidative stress-induced apoptosis
Development of bioresources in Okinawa: understanding the multiple targeted actions of antioxidant phytochemicals. Yoko Aniya. J Toxicol Pathol. 2018 Oct;31(4):241-253. PMC6206290, Fig. 6

Oxidative stress-induced apoptosis. In response to low levels of oxidative stress, p53 exhibits antioxidant activities that contribute to the elimination of oxidative stress and ensure cell survival, whereas in response to high levels of oxidative stress, p53 exhibits pro-oxidative activities that further increase the levels of stress, leading to cell death via apoptosis. p53 can promote apoptosis by inducing the transcription of pro-apoptotic members of the Bcl-2 family such as Bax and by its direct effects on mitochondrial membranes. TNFα causes apoptosis through death receptors (i.e., the extrinsic apoptotic pathway).

Possible Homo sapiens genes, matched automatically to the figure's text: CASP14, CASP12, CASP9, CASP6, CASP7, CASP8, TNF, CASP5, CASP10, TP53, CASP2, CASP4, CASP1, CASP3
